Pathway: Antibiotic biosynthesis
Organism: Pseudomonas aeruginosa (strain ATCC 15692 / DSM 22644 / CIP 104116 / JCM 14847 / LMG 12228 / 1C / PRS 101 / PAO1)

Class: Antibiotic biosynthesis

Member: S-adenosylmethionine-dependent methyltransferase FlcA, gene flcA (PA3515), UniProt Q9HY94, EC 2.1.1.-
  thiohydroxamate + S-adenosyl-L-methionine => fluopsin + S-adenosyl-L-homocysteine + H(+) [RHEA:82395] PMID:34793213
  Evidence for the pathway: experimental (PMID:34793213)
Member: S-succinyl-L-cysteine lyase, gene flcB (PA3516), UniProt Q9HY93, EC 4.4.1.-
  fumarate + L-cysteine => S-[(2R)-succino]-L-cysteine [RHEA:82379] PMID:34793213
  Function: Lyase involved in the biosynthesis of fluopsin C, a copper-containing antibiotic (PubMed:34793213). Catalyzes the first step, the addition of L-cysteine to fumarate to form S-succinyl-L-cysteine (PubMed:34793213).
  Evidence for the pathway: experimental (PMID:34793213)
Member: S-[(2R)-succino]-(hydroxyimino)methanethiol lyase, gene flcC (PA3517), UniProt Q9HY92, EC 4.4.1.-
  S-[(2R)-succino]-(hydroxyimino)methanethiol => thiohydroxamate + fumarate [RHEA:82391] PMID:34793213
  Function: Lyase involved in the biosynthesis of fluopsin C, a copper-containing antibiotic (PubMed:34793213). Catalyzes the fourth step, the cleavage of S-succinyl-2-(hydroxyimino)methanethiol to yield thiohydroxamate and fumarate (PubMed:34793213).
  Evidence for the pathway: experimental (PMID:34793213)
Member: S-succinyl-2-(hydroxyimino)methanethiol synthase, gene flcD (PA3518), UniProt Q9HY91, EC 1.3.3.-
  S-[(2R)-succino]-(hydroxyimino)ethanethiol + O2 => S-[(2R)-succino]-(hydroxyimino)methanethiol + formate + H(+) [RHEA:82387] PMID:34793213, PMID:39220707
  Cofactors: Fe(2+)
  Function: Oxidoreductase involved in the biosynthesis of fluopsin C, a copper-containing antibiotic (PubMed:34793213). Catalyzes the third step, the excision of the oxime carbon from S-succinyl-2-(hydroxyimino)ethanethiol to generate S-succinyl-2-(hydroxyimino)methanethiol and formate (PubMed:34793213, PubMed:39220707). It catalyzes excision of the carbon at position 2 as formate in a four-electron oxidation (PubMed:34793213, PubMed:39220707). Acts as a dioxygenase and incorporates both oxygens from O(2) into the coproduct formate (PubMed:39220707).
  Evidence for the pathway: experimental (PMID:34793213)
Member: S-succinyl-2-(hydroxyimino)ethanethiol synthase, gene flcE (PA3519), UniProt Q9HY90, EC 1.3.3.-
  S-[(2R)-succino]-L-cysteine + O2 => S-[(2R)-succino]-(hydroxyimino)ethanethiol + CO2 + H2O [RHEA:82383] PMID:34793213
  Cofactors: Fe(2+)
  Evidence for the pathway: experimental (PMID:34793213)
